AMP biosynthesis via salvage pathway in Sporosarcina globispora (Bacillus globisporus)

Class: Purine metabolism

Sub-pathway: AMP from ADP
Step 1 of 1: Adenylate kinase, gene adk, UniProt P84139, EC 2.7.4.3
  AMP + ATP = 2 ADP [RHEA:12973]
  Location: Cytoplasm
  Function: Catalyzes the reversible transfer of the terminal phosphate group between ATP and AMP. Plays an important role in cellular energy homeostasis and in adenine nucleotide metabolism.
  Evidence for the pathway: by sequence model
